ltb4r (ZFIN:ZDB-GENE-070705-164)
GO-CAM causal activity model. Organism: Danio rerio.

Annotated activities:
- ltb4r has leukotriene B4 receptor activity [PMID 25738285]
- ltb4r acts causally upstream of or within epiboly involved in gastrulation with mouth forming second [PMID 25738285]
Other statements:
- ltb4r (located in cell surface) [PMID 25738285]